KLHL34 (Homo sapiens): relations recorded in Comparative Toxicogenomics Database

KLHL34 is affected by 2,3,7,8-tetrachlorodibenzodioxine [PMID 22298810]; aflatoxin B1 [PMID 30157460]; benzo[a]pyrene [PMID 27901495, 30157460]; niclosamide [PMID 36318118]; paracetamol [PMID 26690555]; sodium arsenite [PMID 24570342]; valproic acid [PMID 29154799].